acetophenone
Canis lupus familiaris, Comparative Toxicogenomics Database, MeSH C038699

Interactions in context:
- ALPI protein results in increased chemical synthesis of acetophenone (PMID 1495895)
